Possible Homo sapiens genes, matched automatically to the figure's text: EIF4E, LARP1, TSC1, TSC2, DEPTOR, PTEN, RHEB

Caption: Overview of mTOR signaling pathway: The mTOR signaling network consists of two branches, each mediated by a specific complex, mTORC1 and mTORC2. The GATOR1 complex inhibits rapamycin-sensitive mTOR by acting as a GTPase-activating protein for Rag GTPase and, therefore, inhibits mTORC1 by converting the active GTP-bound Rag proteins to inactive GDP-bound forms. GATOR2 is a positive regulator of mTORC1 by inhibiting GATOR1 [15]. Once mTORC1 is activated, it leads to the phosphorylation of LARP1, S6Ks, and 4E-BP, promoting translation [86,87]. Activated mTORC1 also leads to the activation of transcription factors and nuclear/cytoplasmic shuttling of the complex, leading to the upregulation of genes involved in nucleotide biosynthesis, lipid biosynthesis, ribosomal biosynthesis, hypoxia, and others [27,86]. Conversely, activated mTORC2 regulates cell survival, metabolism, and cytoskeletal dynamics by directly phosphorylating AKT (protein kinase B) and others [27,88]. The energy-sensing PI3K-PTEN-AKT-TSC pathway also activates AKT and is a positive regulator of mTORC1 by inhibiting the TSC1/2 (Tuberous Sclerosis) complex [88]. The TSC complex inhibits mTORC1 by serving as a GTPase-activating protein for the Ras homolog Rheb, a small GTPase. Rheb contributes to the activation of mTORC1 by promoting lysosomal surface translocation [16]. Solid lines indicate a direct interaction, and dotted lines indicate an indirect interaction, either from an unknown mechanism or other effectors
Paper: The Central FacilitaTOR: Coordinating Transcription and Translation in Eukaryotes. Summer E. Adams-Brown, et al. Int J Mol Sci. 2025 Apr;26(7). PMC11989106, F1
Pathway figure: MTOR signaling pathway: The mTOR signaling network consists of two branches, each mediated by a specific complex, mTORC1 and mTORC2
